# GTF2H4
Organism: Homo sapiens
Identifier: Q92759
Protein name: General transcription factor IIH subunit 4

Regulation collected from pathway and interaction resources:
- CCNH (Cyclin-H) inhibits GTF2H4 [HINT, Lit-BM-17, NetPath, Wang; PMID 19172752, 33707221, 26340423, 10734072]
- ERCC5 (DNA excision repair protein ERCC-5) activates GTF2H4 [HPRD, Wang; PMID 16246722]
- XPA (DNA repair protein complementing XP-A cells) activates GTF2H4 [HINT, Wang; PMID 37076618]
- Signalling regulators without a cited paper, each activates GTF2H4: CTDP1, DDB2 [Wang]
- E2F1 (Transcription factor E2F1) induces transcription of GTF2H4 [HTRI, HTRIdb, DoRothEA confidence D; PMID 12629508]
- E2F4 (Transcription factor E2F4) induces transcription of GTF2H4 [HTRI, HTRIdb, DoRothEA confidence D; PMID 11799066]
- ESR1 (Estrogen receptor) regulates transcription of GTF2H4 [HTRIdb; PMID 18414489]
- Binding partners, no direction known: CDK7 [HINT, NetPath, Wang; PMID 29568061, 32707033, 33961781, 35271311, 10734072]; EAF1 [HuRI, IntAct; PMID 32296183]; GTF2E1 [HINT, HPRD, Wang; PMID 33902107, 37148879, 9159119, 11113176]; GTF2H5 [HINT, HuRI, IntAct; PMID 19172752, 26340423, 26496610, 27193682, 28902838, 30860024, 31110295, 31253769, 33166411, 33707221, 33795473, 33902107, 33958484, 33961781, 36201575, 37076618, 37148879, 38127763, 32296183]; MNAT1 [NetPath, Wang; PMID 10734072]

Intercellular roles and location: intracellular
NetPath pathways: Androgen receptor (AR)